MSI2 (Homo sapiens): relations recorded in Comparative Toxicogenomics Database
Pathway Commons computed the links between genes from records about chemicals. Many just mean that two genes share a chemical or a treatment in the cited papers.

MSI2 has its expression controlled by NOG [PMID 27188386].
MSI2 is affected by 2-methylcholine [PMID 21179406]; Aflatoxin B2 alpha [PMID 30157460]; Arsenic [PMID 25304211]; CGP 52608 [PMID 28238834]; Copper [PMID 20971185]; acrolein [PMID 32699268]; aflatoxin B1 [PMID 27153756, 30157460]; all-trans-retinoic acid [PMID 23724009]; alpha-pinene [PMID 32699268]; antimycin A [PMID 33512557]; aristolochic acid A [PMID 33212167]; arsenite(3-) [PMID 23974009]; atrazine [PMID 22378314]; benzo[a]pyrene [PMID 19770486, 20064835, 20106945, 21632981, 21714911, 21715664 and 3 more]; benzo[a]pyrene diol epoxide I [PMID 20018196, 26238291]; bis(2-ethylhexyl) phthalate [PMID 31163220]; bisphenol A [PMID 31601247]; cadmium atom [PMID 35301059]; copper(II) oxide [PMID 22077320]; copper(II) sulfate [PMID 19549813]; cyclosporin A [PMID 25562108]; cylindrospermopsin [PMID 24921660]; deguelin [PMID 33512557]; dorsomorphin [PMID 27188386]; doxorubicin [PMID 29803840].
MSI2 is affected by ethyl methanesulfonate [PMID 23649840]; fenpyroximate [PMID 33512557]; formaldehyde [PMID 23649840]; fulvestrant [PMID 31601247]; genistein [PMID 18847459]; glycidyl methacrylate [PMID 36641056]; hydrogen peroxide [PMID 20044591]; leflunomide [PMID 28988120]; methyl methanesulfonate [PMID 23649840]; methylmercury chloride [PMID 23179753, 28001369]; ozone [PMID 32699268, 35430440]; paracetamol [PMID 21420995, 22230336, 29067470]; phenylmercury acetate [PMID 26272509]; picoxystrobin [PMID 33512557]; pyrimidifen [PMID 33512557]; ribonucleotide; sodium arsenite [PMID 33939924]; sunitinib [PMID 31533062]; tebufenpyrad [PMID 33512557]; testosterone [PMID 33359661]; thifluzamide [PMID 33512557]; trichostatin A [PMID 24935251]; valproic acid [PMID 17292431, 23179753, 24383497, 24935251, 25979313, 26272509 and 3 more]; volatile organic compound [PMID 32699268]; vorinostat [PMID 27188386].
MSI2 is in a complex with CAPRIN1; RORA.